UDP-N-acetyl-alpha-D-glucosamine biosynthesis in Mycobacterium sp. (strain JLS)

Class: Nucleotide-sugar biosynthesis

Sub-pathway: N-acetyl-alpha-D-glucosamine 1-phosphate from alpha-D-glucosamine 6-phosphate (route II)
Step 2 of 2: Bifunctional protein GlmU, gene glmU (Mjls_4627), UniProt A3Q5G5, EC 2.7.7.23, 2.3.1.157
  alpha-D-glucosamine 1-phosphate + acetyl-CoA = N-acetyl-alpha-D-glucosamine 1-phosphate + CoA + H(+) [RHEA:13725]
  N-acetyl-alpha-D-glucosamine 1-phosphate + UTP + H(+) = UDP-N-acetyl-alpha-D-glucosamine + diphosphate [RHEA:13509]
  Cofactors: Mg(2+)
  Location: Cytoplasm
  Function: Catalyzes the last two sequential reactions in the de novo biosynthetic pathway for UDP-N-acetylglucosamine (UDP-GlcNAc). The C-terminal domain catalyzes the transfer of acetyl group from acetyl coenzyme A to glucosamine-1-phosphate (GlcN-1-P) to produce N-acetylglucosamine-1-phosphate (GlcNAc-1-P), which is converted into UDP-GlcNAc by the transfer of uridine 5-monophosphate (from uridine 5-triphosphate), a reaction catalyzed by the N-terminal domain.
  Evidence for the pathway: by sequence model

Sub-pathway: UDP-N-acetyl-alpha-D-glucosamine from N-acetyl-alpha-D-glucosamine 1-phosphate
Step 1 of 1: Bifunctional protein GlmU, gene glmU (Mjls_4627), UniProt A3Q5G5, EC 2.7.7.23, 2.3.1.157
  alpha-D-glucosamine 1-phosphate + acetyl-CoA = N-acetyl-alpha-D-glucosamine 1-phosphate + CoA + H(+) [RHEA:13725]
  N-acetyl-alpha-D-glucosamine 1-phosphate + UTP + H(+) = UDP-N-acetyl-alpha-D-glucosamine + diphosphate [RHEA:13509]
  Cofactors: Mg(2+)
  Location: Cytoplasm
  Evidence for the pathway: by sequence model
